Organism: Homo sapiens
Source: PhosphoSitePlus regulatory sites

Modified sites with a known effect (6):
- S132 phosphorylation: SQGDSISsQLGPIHP | function: activity, induced; molecular association, regulation | note: binds to and functions in pri-miRNA processing | PMID 21329876
- S193 phosphorylation: GLPERSVsLTGAPES | domain KH_1 | function: molecular association, regulation; intracellular localization; protein conformation | process: transcription, altered | protein binding: 14-3-3 sigma (induced); 14-3-3 zeta (induced) | note: controls beta-catenin gene expression by controlling its mRNA stability;  phosphorylation of this site inhibits interaction with the exosome | PMID 17177604; 19198587
- S274 phosphorylation: MILIQDGsQNTNVDK | domain KH_1 | function: activity, induced; molecular association, regulation | note: binds to and functions in pri-miRNA processing | PMID 21329876
- S395 phosphorylation: DLLQSLRsGPPGPPG | function: molecular association, regulation | process: carcinogenesis, induced; RNA splicing, inhibited | other binding: RNA (disrupted) | PMID 35240233
- S670 phosphorylation: GPGAPPGsQPDYSAA | domain DUF1897 | function: activity, induced; molecular association, regulation | note: binds to and functions in pri-miRNA processing | PMID 21329876
- T692 phosphorylation: QAAYYGQtPGPGGPQ | process: RNA stability, altered | note: inhibits degradation of myogenic transcripts during myoblast differentiation | PMID 16364914

Protein: KHSRP (KH-type splicing regulatory protein)
Protein type: RNA-binding
UniProt: Q92945
